Alkbh5 (MGI:MGI:2144489)
GO-CAM causal activity model. Organism: Mus musculus.

Annotated activities:
- Alkbh5 has not phosphatidylcholine lysophospholipase A1 activity [direct assay: PMID 16818490]